MIG6-GRB2-EGFR complex
Homo sapiens, CORUM

Functions: regulation of protein kinase activity
Purification: pull down
Reference: PMID 19815557

Subunits (3):
- EGFR (epidermal growth factor receptor): Epidermal growth factor receptor
- ERRFI1 (ERBB receptor feedback inhibitor 1): ERBB receptor feedback inhibitor 1
- GRB2 (growth factor receptor bound protein 2): Growth factor receptor-bound protein 2
